Organism: Methylococcus capsulatus (strain ATCC 33009 / NCIMB 11132 / Bath)

Sub-pathway: L-glutamate 5-semialdehyde from L-glutamate
Step 1 of 2: Glutamate 5-kinase, gene proB (MCA2249), UniProt Q605N1, EC 2.7.2.11
  L-glutamate + ATP = L-glutamyl 5-phosphate + ADP [RHEA:14877]
  Location: Cytoplasm
  Evidence for the pathway: by sequence model
Step 2 of 2: Gamma-glutamyl phosphate reductase, gene proA (MCA1880), UniProt Q606Y1, EC 1.2.1.41
  L-glutamate 5-semialdehyde + phosphate + NADP(+) = L-glutamyl 5-phosphate + NADPH + H(+) [RHEA:19541]
  Location: Cytoplasm
  Evidence for the pathway: by sequence model

Pathway: L-proline biosynthesis (amino-acid biosynthesis) in Methylococcus capsulatus (strain ATCC 33009 / NCIMB 11132 / Bath).
